Pathway: capsule polysaccharide biosynthesis
Organism: Bacillus subtilis (strain 168)

Class: Capsule biogenesis

Member: Probable capsular polysaccharide biosynthesis protein YwqC, gene ywqC (BSU36260), UniProt P96715
  Location: Cell membrane; Multi-pass membrane protein
  Function: Required for YwqD kinase activity. May bring YwqD and its substrates into contact. Probably involved in the regulation of capsular polysaccharide biosynthesis.
